24-2-N-linked-Glycan (cpd36473) in ModelSEED biochemistry

formula C62H102N7O42R2, charge 1; SMILES *[NH2+][C@@H](CC(=O)N[C@@H]1O[C@H](CO)[C@@H](O[C@@H]2O[C@H](CO)[C@@H](O[C@@H]3O[C@H](CO[C@H]4O[C@H](CO)[C@@H](O)[C@H](O)[C@@H]4O[C@@H]4O[C@H](CO)[C@@H](O)[C@H](O)[C@H]4NC(C)=O)[C@@H](O)[C@H](O[C@H]4O[C@H](CO)[C@@H](O[C@@H]5O[C@H](CO)[C@@H](O)[C@H](O)[C@H]5NC(C)=O)[C@H](O)[C@@H]4O[C@@H]4O[C@H](CO)[C@@H](O)[C@H](O)[C@H]4NC(C)=O)[C@@H]3O)[C@H](O)[C@H]2NC(C)=O)[C@H](O)[C@H]1NC(C)=O)C(*)=O

Synonyms: 2,24 N-glycan; N(4)-{beta-D-GlcNAc-(1->2)-[beta-D-GlcNAc-(1->4)]-alpha-D-Man-(1->3)-[beta-D-GlcNAc-(1->2)-alpha-D-Man-(1->6)]-beta-D-Man-(1->4)-beta-D-GlcNAc-(1->4)-beta-D-GlcNAc}-L-Asn residue; [(2,4),(2)]-N-linked glycan; a {beta-D-GlcNAc-(1->2)-[beta-D-GlcNAc-(1->4)]-alpha-D-Man-(1->3)-[beta-D-GlcNAc-(1->2)-alpha-D-Man-(1->6)]-beta-D-Man-(1->4)-beta-D-GlcNAc-(1->4)-beta-D-GlcNAc}-N-Asn-[protein]

MetaCyc 24-2-N-linked-Glycan; ChEBI 139507

Formed in:
- UDP-N-acetylglucosamine + 2-2-N-linked-Glycan <=> UDP + H+ + 24-2-N-linked-Glycan (rxn44803, EC 2.4.1.145)
Consumed in:
- UDP-N-acetylglucosamine + 24-2-N-linked-Glycan <=> UDP + H+ + 24-26-N-linked-Glycan (rxn44302, EC 2.4.1.155)